Glucose-6-phosphate isomerase (gene PGI, UniProt A0Q5P0, HMDBP13223); also called GPI, Phosphoglucose isomerase, Phosphohexose isomerase, PGI, PHI

Organism: Francisella tularensis subsp. novicida U112
EC: 5.3.1.9
Domains: PGI (PF00342)

Reactions
Glucose 6-phosphate = Fructose 6-phosphate (experimental data)
Glucose 6-phosphate = beta-D-Glucose 6-phosphate (experimental data; R02739)
Glucose 6-phosphate = Beta-D-Fructose 6-phosphate (experimental data; R02740)
beta-D-Glucose 6-phosphate = Beta-D-Fructose 6-phosphate (experimental data; R03321)

Pathways
Amino sugar and nucleotide sugar metabolism (map00520); Biosynthesis of secondary metabolites (map01110); Carbon metabolism (map01200); gluconeogenesis; glycolysis; Glycolysis / Gluconeogenesis (map00010); Microbial metabolism in diverse environments (map01120); Pentose phosphate pathway (map00030); Starch and sucrose metabolism (map00500)

Gene Ontology
Biological process: gluconeogenesis; glycolysis
Cellular component: cytoplasm
Molecular function: glucose-6-phosphate isomerase activity

References
PMID 17550600